20-hydroxy-(5Z,8Z,11Z,14Z)-eicosatetraenoate + reduced [NADPH--hemoprotein reductase] + O2 = 20-hydroxy-8,9-epoxy-(5Z,11Z,14Z)-eicosatrienoate + oxidized [NADPH--hemoprotein reductase] + H2O + H(+)
Rhea reaction RHEA:64980

Left side:
- 20-hydroxy-(5Z,8Z,11Z,14Z)-eicosatetraenoate [20-HETE(1−)]: CHEBI:76624; formula C20H31O3, charge -1; SMILES O=C([O-])CCC/C=C\C/C=C\C/C=C\C/C=C\CCCCCO
- reduced [NADPH--hemoprotein reductase]: GENERIC:11964; reactive part FMNH2 (CHEBI:57618)
- O2 [dioxygen]: CHEBI:15379; formula O2, charge 0; SMILES O=O
Right side:
- 20-hydroxy-8,9-epoxy-(5Z,11Z,14Z)-eicosatrienoate [8,9-epoxy-20-hydroxy-(5Z,11Z,14Z)-icosatrienoate]: CHEBI:137474; formula C20H31O4, charge -1; SMILES O=C([O-])CCC/C=C\CC1OC1C/C=C\C/C=C\CCCCCO
- oxidized [NADPH--hemoprotein reductase]: GENERIC:11965; reactive part FMN (CHEBI:58210)
- H2O [water]: CHEBI:15377; formula H2O, charge 0; SMILES O
- H(+) [hydron]: CHEBI:15378; formula H, charge 1; SMILES [H+]
Reaction SMILES (left to right): O=C([O-])CCC/C=C\C/C=C\C/C=C\C/C=C\CCCCCO.CC1=C(C)C=C2C(=C1)NC1=C(NC(=O)NC1=O)N2C[C@H](O)[C@H](O)[C@H](O)COP(=O)([O-])[O-].O=O>>O=C([O-])CCC/C=C\CC1OC1C/C=C\C/C=C\CCCCCO.CC1=C(C)C=C2C(=C1)/N=C1/C(=O)[N-]C(=O)N=C1N2C[C@H](O)[C@H](O)[C@H](O)COP(=O)([O-])[O-].[H]O[H].[H+]
Status: approved, chemically balanced.

Enzymes curated in Swiss-Prot (2 proteins, 2 organisms):
- Rattus norvegicus (Rat): Cyp2c23, Cytochrome P450 2C23 (P24470; physiological direction left-to-right; experimental; PMID:14742258)
- Mus musculus (Mouse): Cyp2c23, Cytochrome P450 2C44 (E9Q5K4; physiological direction left-to-right; by similarity)

Literature: PMID:14742258
